Caption: This flow diagram illustrates the study on HLJDD in treating CP-induced AD, emphasizing a machine learning–based integration of multi-omics data. The process includes: (1) scRNA-seq analysis (using public databases) to examine inflammation and cGAS–STING pathway activation in AD and normal control microglia; (2) creation of a rat model for periodontitis-induced AD to validate experimental data; (3) bulk transcriptomics analysis to identify key genes and pathways; (4) application of machine learning models (Random Forest, Boruta, SVM, SHAP, BN and ANN) to prioritize disease-driving pathways; (5) experimental validation in vitro and in vivo to assess HLJDD’s effects on inflammation, cGAS–STING pathway suppression, microbial infection, and cognitive function; and (6) final results showing HLJDD’s potential to mitigate neuroinflammation and AD pathology
Paper: Machine learning–guided Huanglian Jiedu decoction targets STING in periodontitis-induced Alzheimer’s Disease. Jie Li, et al. NPJ Digit Med. 2026;9(NA). PMC13066025, F1
Pathway figure: Study workflow
